A biochemical reaction

Equation:
CDP-2,3-bis-(O-phytanyl)-sn-glycerol + L-Serine <=> CMP + 2,3-Bis-(O-phytanyl)-sn-glycero-1-phospho-L-serine

Compounds:
* CMP (C00055, C9H14N3O8P)
* L-Serine (C00065, C3H7NO3)
* CDP-2,3-bis-(O-phytanyl)-sn-glycerol (C20627, C52H101N3O13P2)
* 2,3-Bis-(O-phytanyl)-sn-glycero-1-phospho-L-serine (C20628, C46H94NO8P)

Substrate-product pairs:
* CMP / CDP-2,3-bis-(O-phytanyl)-sn-glycerol (RC00002)
* L-Serine / 2,3-Bis-(O-phytanyl)-sn-glycero-1-phospho-L-serine (RC00017)

Name of this reaction: CDP-2,3-bis-(O-phytanyl)-sn-glycerol:L-serine 2,3-bis-(O-phytanyl)-sn-glycerol phosphotransferase
KEGG reaction R10441

Enzymes:
* archaetidylserine synthase (EC 2.7.8.38)

Cross-references:
* RHEA: 37370
